SYNPO2 (synaptopodin 2)
Signalling relations curated in SPIKE. Organism: Homo sapiens.

- Interacts with: YWHAZ (Y2H) [PMID 20936779]; YWHAG (Y2H) [PMID 20936779]